MNXR192842: reaction in the MetaNetX namespace

Reaction: a [Co(II) methanethiol-specific corrinoid protein] (MNXM1134241) + a reduced one electron carrier (MNXM1134311) + ATP (MNXM3) + H2O (WATER) = ADP (MNXM40333) + a [Co(I) methanethiol-specific corrinoid protein] (MNXM7546) + Acceptor (MNXM8975) + phosphate (MNXM9)
Not balanced or not checked.
EC numbers: 1.16.99.M3

The same reaction in each source database:
- MetaCyc RXN-21061: a [Co(II) methanethiol-specific corrinoid protein] + a reduced one electron carrier + ATP + H2O => a [Co(I) methanethiol-specific corrinoid protein] + an oxidized electron carrier + ADP + phosphate + 2 H+
